A compound

Properties:
Formula: C14H14O7
Exact mass: 294.074
Mol weight: 294.2568

Reactions:
Dehypoxanthine futalosine + S-Adenosyl-L-methionine <=> this compound + 5'-Deoxyadenosine + L-Methionine (R08588, EC 1.21.98.1)
this compound <=> 1,4-Dihydroxy-6-naphthoate + Glycerone (R08589, EC 4.1.99.29, 1.14.-.-)

Pathways:
Ubiquinone and other terpenoid-quinone biosynthesis (map00130)
Metabolic pathways (map01100)
Biosynthesis of secondary metabolites (map01110)
Biosynthesis of cofactors (map01240)

Modules:
Menaquinone biosynthesis, futalosine pathway (M00930)
Menaquinone biosynthesis, modified futalosine pathway (M00931)

Name of this compound: Cyclic dehypoxanthine futalosine
KEGG compound C17017

Cross-references:
PubChem: 96023498
ChEBI: 182408 64252
NIKKAJI: J2.695.783D
